iRC1080: Methionine metabolism
Organism: Chlamydomonas reinhardtii
23 reactions and 20 genes.

- O Acetyl L homoserine + Reduced thioredoxin + Thiosulfate => Acetate + H+ + L-Homocysteine + Sulfite + Oxidized thioredoxin in the chloroplast. O-acetyl-L-homoserine acetate-lyase (EC 2.5.1.49), encoded by (CRv4_Au5_s60_g12367_t1 and CRv4_Au5_s10_g563_t1) or (CRv4_Au5_s60_g12367_t1 and CRv4_Au5_s14_g5492_t1) or (CRv4_Au5_s60_g12367_t1 and CRv4_Au5_s5_g12205_t1) or (CRv4_Au5_s60_g12367_t1 and CRv4_Au5_s5_g12205_t2) or (CRv4_Au5_s60_g12367_t1 and CRv4_Au5_s23_g9860_t1).
- O Acetyl L homoserine + Hydrogen sulfide => Acetate + L-Homocysteine in the chloroplast. O-acetyl-L-homoserine:hydrogen sulfide S-(3-amino-3-carboxypropyl)transferase (EC 2.5.1.49), encoded by CRv4_Au5_s60_g12367_t1.
- O Acetyl L homoserine + L-Cysteine => Acetate + L-Cystathionine + H+ in the chloroplast. O-Acetyl-L-homoserine succinate-lyase (EC 2.5.1.48), encoded by CRv4_Au5_s60_g12367_t1.
- L-Cystathionine + H2O => L-Homocysteine + Ammonium + Pyruvate in the chloroplast. Cystathionine beta-lyase (EC 4.4.1.8), encoded by CRv4_Au5_s16_g6444_t1.
- L-Cysteine + O-Phospho-L-homoserine => L-Cystathionine + Phosphate in the chloroplast. Cystathione synthase (EC 2.5.1.48), encoded by CRv4_Au5_s60_g12367_t1.
- S-Adenosyl-L-methionine + DNA cytosine => S-Adenosyl-L-homocysteine + DNA 5-methylcytosine + H+ in the nucleus. DNA (cytosine-5-)-methyltransferase (EC 2.1.1.37), encoded by CRv4_Au5_s10_g868_t1 or CRv4_Au5_s12_g2771_t1.
- 5-Methylthio-D-ribose + ATP => 5-Methylthio-5-deoxy-D-ribose 1-phosphate + ADP + H+ in the cytosol. 5-methylthioribose kinase (EC 2.7.1.100), encoded by CRv4_Au5_s16_g6522_t1.
- 5-Methylthio-5-deoxy-D-ribose 1-phosphate => 5-Methylthio-5-deoxy-D-ribulose 1-phosphate in the cytosol. 5-methylthioribose-1-phosphate isomerase (EC 5.3.1.23), encoded by CRv4_Au5_s1_g2380_t1 or CRv4_Au5_s16_g6522_t1.
- 5-Methylthio-5-deoxy-D-ribulose 1-phosphate <=> 2,3-diketo-5-methylthio-1-phosphopentane + H2O in the cytosol. 5-Methylthio-5-deoxy-D-ribulose 1-phosphate dehydratase (EC 4.2.1.109), no gene assigned.
- 2,3-diketo-5-methylthio-1-phosphopentane => H+ + 2-Hydroxy-3-keto-5-methylthiopentenyl-1-phosphate in the cytosol. Acireductone synthase (EC 5.3.2.5, 3.1.3.77), no gene assigned.
- H2O + 2-Hydroxy-3-keto-5-methylthiopentenyl-1-phosphate => 1,2-Dihydroxy-5-(methylthio)pent-1-en-3-one + Phosphate in the cytosol. 2-hydroxy-3-keto-5-methylthiopentenyl-1-phosphate phosphatase (EC 3.1.3.87, 3.1.3.77), no gene assigned.
- 1,2-Dihydroxy-5-(methylthio)pent-1-en-3-one + O2 => 2-keto-4-methylthiobutyrate + Formate + H+ in the cytosol. Acireductone dioxygenase (EC 1.13.11.54), encoded by CRv4_Au5_s12_g3921_t1.
- 2-keto-4-methylthiobutyrate + L-Glutamate => 2-Oxoglutarate + L-Methionine in the cytosol. 2-keto-4-methylthiobutyrate transamination (EC 2.6.1.57, 2.6.1.5), no gene assigned.
- ATP + H2O + L-Methionine => S-Adenosyl-L-methionine + Phosphate + Diphosphate in the cytosol. Methionine adenosyltransferase (EC 2.5.1.6), encoded by CRv4_Au5_s6_g12399_t1.
- S-Adenosyl-L-methionine => 1-Aminocyclopropane-1-carboxylate + 5-Methylthioadenosine + H+ in the cytosol. 1-aminocyclopropane-1-carboxylate synthase (EC 4.4.1.14), encoded by CRv4_Au5_s6_g13524_t1.
- 5-Methylthioadenosine + Phosphate => 5-Methylthio-5-deoxy-D-ribose 1-phosphate + Adenine in the cytosol. 5  methylthioadenosine phosphorylase (EC 2.4.2.28), encoded by CRv4_Au5_s8_g14731_t1.
- ATP + L-Methionine + TRNA(Met) => AMP + L-Methionyl-tRNA (Met) + Diphosphate in the cytosol. Methionyl-tRNA synthetase (EC 6.1.1.10), encoded by CRv4_Au5_s12_g2822_t1 or CRv4_Au5_s2_g8562_t1.
- 10-Formyltetrahydrofolate + L-Methionyl-tRNA (Met) => N-Formylmethionyl-tRNA + H+ + 5,6,7,8-Tetrahydrofolate in the cytosol. Methionyl-tRNA formyltransferase (EC 2.1.2.9), encoded by CRv4_Au5_s12_g4273_t1.
- 1,2-Dihydroxy-5-(methylthio)pent-1-en-3-one + O2 => Carbon monoxide + Formate + H+ + 3-methylthiopropionate in the cytosol. Acireductone dioxygenase (EC 1.13.11.53), encoded by CRv4_Au5_s12_g3921_t1.
- S-Adenosyl-L-homocysteine + H2O <=> Adenosine + L-Homocysteine in the cytosol. Adenosylhomocysteinase (EC 3.3.1.1), encoded by CRv4_Au5_s3_g11226_t1.
- S-Adenosyl-L-homocysteine + H2O <=> Adenosine + L-Homocysteine in the mitochondria. Adenosylhomocysteinase, mitochondria (EC 3.3.1.1), encoded by CRv4_Au5_s3_g11226_t1.
- H+ + L-Homocysteine + 5 Methyltetrahydropteroyltri L glutamate C25H36N8O12 => Tetrahydropteroyltri L glutamate C24H34N8O12 + L-Methionine in the mitochondria. 5-methyltetrahydropteroyltriglutamate---homocysteine S-methyltransferase (EC 2.1.1.14), encoded by CRv4_Au5_s3_g10761_t1.
- ATP + H2O + L-Methionine => S-Adenosyl-L-methionine + H+ + Phosphate + Diphosphate in the mitochondria. Methionine adenosyltransferase, mitochondria (EC 2.5.1.6), encoded by CRv4_Au5_s6_g12399_t1.

Genes: CRv4_Au5_s60_g12367_t1, CRv4_Au5_s10_g563_t1, CRv4_Au5_s14_g5492_t1, CRv4_Au5_s5_g12205_t1, CRv4_Au5_s5_g12205_t2, CRv4_Au5_s23_g9860_t1, CRv4_Au5_s16_g6444_t1, CRv4_Au5_s10_g868_t1, CRv4_Au5_s12_g2771_t1, CRv4_Au5_s8_g14731_t1, CRv4_Au5_s16_g6522_t1, CRv4_Au5_s1_g2380_t1, CRv4_Au5_s6_g12399_t1, CRv4_Au5_s12_g4273_t1, CRv4_Au5_s12_g2822_t1, CRv4_Au5_s2_g8562_t1, CRv4_Au5_s3_g10761_t1, CRv4_Au5_s12_g3921_t1, CRv4_Au5_s6_g13524_t1, CRv4_Au5_s3_g11226_t1